Periconceptional Multivitamin Supplementation on Folate and Homocysteine Levels Depending on Genetic Variants of Methyltetrahydrofolate Reductase in Infertile Japanese Women
Effects of Periconceptional Multivitamin Supplementation on Folate and Homocysteine Levels Depending on Genetic Variants of Methyltetrahydrofolate Reductase in Infertile Japanese Women. Keiji Kuroda, et al. Nutrients. 2021 Apr;13(4):1381. PMC8073279, F1

Folic acid and homocysteine metabolic pathway. Folic acid is enzymatically converted to tetrahydrofolate (THF) by dihydrofolate reductase (DHFR) via dihydrofolate (DHF). THF is converted to 5,10-methylenetetrahydrofolate (5,10-MTHF) by methylenetetrahydrofolate dehydrogenase (MTHFD) and catalyzed to 5-methyltetrahydrofolate (5-MTHF) by methylenetetrahydrofolate reductase (MTHFR). 5-MTHF can be converted to THF again when a methyl group is passed to vitamin B12, resulting in methyl-vitamin B12. The methyl group can metabolize homocysteine into methionine. Homocysteine is also catabolized to cysteine by a vitamin B6-dependent enzyme, cystathionine β-synthase (CBS). Vitamin D has the effect of enhancing enzyme activity of CBS.

Possible Homo sapiens genes, matched automatically to the figure's text: DHFR, MTHFR, CBS
Possible Mus musculus genes, matched automatically to the figure's text: Dhfr, thf, Mthfr, Cbs
